An enzyme

## Reaction
  (1) [SoxY protein]-S-sulfosulfanyl-L-cysteine + H2O = [SoxY protein]-S-sulfanyl-L-cysteine + sulfate
  (2) [SoxY protein]-S-(2-sulfodisulfanyl)-L-cysteine + H2O = [SoxY protein]-S-disulfanyl-L-cysteine + sulfate

## Reactions in KEGG
  [SoxY protein]-S-sulfosulfanyl-L-cysteine + H2O <=> [SoxY protein]-S-sulfanyl-L-cysteine + Sulfate (R12096)
  [SoxY protein]-S-(2-sulfodisulfanyl)-L-cysteine + H2O <=> [SoxY protein]-S-disulfanyl-L-cysteine + Sulfate (R12097)

## Substrates
  [SoxY protein]-S-sulfosulfanyl-L-cysteine; H2O; [SoxY protein]-S-(2-sulfodisulfanyl)-L-cysteine

## Products
  [SoxY protein]-S-sulfanyl-L-cysteine; sulfate; [SoxY protein]-S-disulfanyl-L-cysteine

## Pathways
  Sulfur metabolism (map00920)

This enzyme is S-sulfosulfanyl-L-cysteine sulfohydrolase.
EC 3.1.6.20
Class: Hydrolases > Acting on ester bonds > Sulfuric-ester hydrolases
Systematic name: [SoxY protein]-S-sulfosulfanyl-L-cysteine sulfohydrolase
Also called: SoxB

## Comment
  Contains Mn2+. The enzyme is part of the Sox enzyme system, which participates in a bacterial thiosulfate oxidation pathway that produces sulfate. It catalyses two reactions in the pathway. In both cases the enzyme hydrolyses a sulfonate moiety that is bound (either directly or via a sulfane) to a cysteine residue of a SoxY protein, releasing sulfate. The enzyme from Paracoccus pantotrophus contains a pyroglutamate (cycloglutamate) at its N-terminus.

## Orthologs
  S-sulfosulfanyl-L-cysteine sulfohydrolase (soxB, K17224)

## History
  EC 3.1.6.20 created 2018

## References
  Quentmeier A and Friedrich CG. The cysteine residue of the SoxY protein as the active site of protein-bound sulfur oxidation of Paracoccus pantotrophus GB17. FEBS Lett 503:168-72 (2001) PMID:11513876
  Friedrich CG et al. Oxidation of reduced inorganic sulfur compounds by bacteria: emergence of a common mechanism? Appl Environ Microbiol 67:2873-82 (2001) PMID:11425697
  Quentmeier A et al. Sulfur oxidation in Paracoccus pantotrophus: interaction of the sulfur-binding protein SoxYZ with the dimanganese SoxB protein. Biochem Biophys Res Commun 312:1011-8 (2003) PMID:14651972
  Epel B et al. Multifrequency EPR analysis of the dimanganese cluster of the putative sulfate thiohydrolase SoxB of Paracoccus pantotrophus. J Biol Inorg Chem 10:636-42 (2005) PMID:16133204
  Hensen D et al. Thiosulphate oxidation in the phototrophic sulphur bacterium Allochromatium vinosum. Mol Microbiol 62:794-810 (2006) PMID:16995898
  Grabarczyk DB and Berks BC. Intermediates in the Sox sulfur oxidation pathway are bound to a sulfane conjugate of the carrier protein SoxYZ. PLoS One 12:e0173395 (2017) PMID:28257465
